Organism: Homo sapiens
Type: enzyme
General function: Involved in gamma-glutamyltransferase activity
Domains: G_glu_transpept (PF01019)

Associated metabolites
Cysteinylglycine; Glutathione; L-Glutamic acid; Taurine; Leukotriene C4; Famotidine; Carbon dioxide; Water; Leukotriene D4; Se-Methylselenocysteine; 5-L-Glutamyl-taurine; Gamma-Glutamyl-Se-methylselenocysteine

Gene Ontology
Function: catalytic activity; transferase activity; transferase activity, transferring acyl groups; transferase activity, transferring amino-acyl groups; gamma-glutamyltransferase activity

References
PMID 15489334

Protein: GGT7 protein (gene GGT7, UniProt A0PJJ9, HMDBP09342, locus 20q11.22)